Curated chemical-gene interactions, Comparative Toxicogenomics Database
Organism: Rattus norvegicus

The compound results in increased expression of mRNA:
- Atf4, Ddit3, Eif2ak3, Eif2s1, Hspa5 (PMID 36548566)
- Map1lc3a, Mtor, Rps6kb1, Sting1 (PMID 36515635)
- Il6, Tnf (PMID 35126122)
- Bdnf (PMID 16166269)

The compound results in increased expression of protein:
- Il6, Mtor, Rps6kb1, Sting1, Tnf (PMID 36515635)
- Atf4, Ddit3, Flt1, Hspa5 (PMID 36548566)

The compound results in decreased expression of protein:
- Pcna, Pgf, Vegfa (PMID 36548566)
- Cat, Chat (PMID 26604153)
- Alb (PMID 35126122)
- Sqstm1 (PMID 36515635)

The compound results in decreased activity of protein:
- Cat, Gsr (PMID 23595963)
- Ache (PMID 26604153)
- Esr1 (PMID 20410157)

The compound results in decreased expression of mRNA:
- Prkaa2, Sqstm1 (PMID 36515635)
- Vegfa (PMID 36548566)

The compound results in increased activity of protein:
- Cyp2e1 (PMID 23639246)
- Nr1i2 (PMID 19249324)

The compound results in increased phosphorylation of protein:
- Eif2ak3, Eif2s1 (PMID 36548566)

The compound affects the activity of protein:
- Gpt (PMID 35126122)
- Scn10a (PMID 19766671)

The compound results in decreased expression of protein modified form:
- Mtor, Rps6kb1 (PMID 36515635)

Interactions in context:
- basil oil inhibits the reaction [the compound results in decreased expression of ALB protein] (PMID 35126122)
- Oils, Volatile inhibits the reaction [the compound results in decreased expression of ALB protein] (PMID 35126122)
- basil oil inhibits the reaction [the compound results in decreased activity of CAT protein] (PMID 35126122)
- Oils, Volatile inhibits the reaction [the compound results in decreased activity of CAT protein] (PMID 35126122)
- Selenium inhibits the reaction [the compound results in decreased activity of CAT protein] (PMID 23595963)
- basil oil affects the reaction [the compound affects the activity of GPT protein] (PMID 35126122)
- Oils, Volatile affects the reaction [the compound affects the activity of GPT protein] (PMID 35126122)
- basil oil inhibits the reaction [the compound results in decreased activity of GSR protein] (PMID 35126122)
- Oils, Volatile inhibits the reaction [the compound results in decreased activity of GSR protein] (PMID 35126122)
- Selenium inhibits the reaction [the compound results in decreased activity of GSR protein] (PMID 23595963)
- [Dichlorvos co-treated with the compound co-treated with Xylenes co-treated with Kerosene] affects the expression of IFNG protein (PMID 12838427)
- basil oil inhibits the reaction [the compound results in increased expression of IL6 mRNA] (PMID 35126122)
- Oils, Volatile inhibits the reaction [the compound results in increased expression of IL6 mRNA] (PMID 35126122)
- [Dichlorvos co-treated with the compound co-treated with Xylenes co-treated with Kerosene] results in increased expression of SCGB1A1 protein (PMID 12838427)
- the compound affects the reaction [SCN10A protein results in increased transport of Sodium] (PMID 16051293)
- the compound affects the reaction [[SCN2A protein binds to SCN1B protein] which results in increased transport of Sodium] (PMID 18538810)
- the compound affects the reaction [[SCN3A protein binds to SCN3B protein] which results in increased transport of Sodium] (PMID 18538810)
- basil oil inhibits the reaction [the compound results in increased expression of TNF mRNA] (PMID 35126122)
- Oils, Volatile inhibits the reaction [the compound results in increased expression of TNF mRNA] (PMID 35126122)

Effects on cell and tissue processes:
- basil oil inhibits the reaction [the compound results in decreased alkaline phosphatase activity], in Liver (PMID 35126122)
- basil oil inhibits the reaction [the compound results in increased alkaline phosphatase activity], in Serum (PMID 35126122)
- the compound results in decreased alkaline phosphatase activity, in Liver (PMID 35126122)
- the compound results in increased alkaline phosphatase activity, in Serum (PMID 35126122)
- Oils, Volatile inhibits the reaction [the compound results in decreased alkaline phosphatase activity], in Liver (PMID 35126122)
- Oils, Volatile inhibits the reaction [the compound results in increased alkaline phosphatase activity], in Serum (PMID 35126122)
- the compound results in increased apoptotic body, in Placenta (PMID 36548566)
- the compound results in increased apoptotic chromosome condensation, in Placenta (PMID 36548566)
- the compound results in decreased cell population proliferation, in Placenta (PMID 36548566)
- basil oil inhibits the reaction [the compound results in increased DNA catabolic process, endonucleolytic], in Liver (PMID 35126122)
- the compound results in increased DNA catabolic process, endonucleolytic, in Liver (PMID 35126122)
- Oils, Volatile inhibits the reaction [the compound results in increased DNA catabolic process, endonucleolytic], in Liver (PMID 35126122)
- the compound affects embryo implantation, in Uterus (PMID 36548566)
- basil oil inhibits the reaction [[the compound affects mitotic cell cycle process] which results in increased G0 to G1 transition], in Liver (PMID 35126122)
- [the compound affects mitotic cell cycle process] which results in increased G0 to G1 transition, in Liver (PMID 35126122)
- Oils, Volatile inhibits the reaction [[the compound affects mitotic cell cycle process] which results in increased G0 to G1 transition], in Liver (PMID 35126122)
- basil oil inhibits the reaction [[the compound affects mitotic cell cycle process] which results in decreased G2/M transition of mitotic cell cycle], in Liver (PMID 35126122)
- [the compound affects mitotic cell cycle process] which results in decreased G2/M transition of mitotic cell cycle, in Liver (PMID 35126122)
- Oils, Volatile inhibits the reaction [[the compound affects mitotic cell cycle process] which results in decreased G2/M transition of mitotic cell cycle], in Liver (PMID 35126122)
- basil oil inhibits the reaction [[the compound affects glutathione metabolic process] which results in decreased abundance of Glutathione], in Liver (PMID 35126122)
- the compound affects glutathione metabolic process, in Liver (PMID 35126122)
- [the compound affects glutathione metabolic process] which results in decreased abundance of Glutathione, in Liver (PMID 35126122)
- Oils, Volatile inhibits the reaction [[the compound affects glutathione metabolic process] which results in decreased abundance of Glutathione], in Liver (PMID 35126122)
- basil oil inhibits the reaction [the compound results in decreased glutathione peroxidase activity], in Liver (PMID 35126122)
- the compound results in decreased glutathione peroxidase activity, in Liver (PMID 35126122)
- Oils, Volatile inhibits the reaction [the compound results in decreased glutathione peroxidase activity], in Liver (PMID 35126122)
- basil oil inhibits the reaction [the compound results in decreased glutathione transferase activity], in Liver (PMID 35126122)
- the compound results in decreased glutathione transferase activity, in Liver (PMID 35126122)
- Oils, Volatile inhibits the reaction [the compound results in decreased glutathione transferase activity], in Liver (PMID 35126122)
- basil oil inhibits the reaction [[the compound affects hydrogen peroxide metabolic process] which results in increased abundance of Hydrogen Peroxide], in Liver (PMID 35126122)
- the compound affects hydrogen peroxide metabolic process, in Liver (PMID 35126122)
- [the compound affects hydrogen peroxide metabolic process] which results in increased abundance of Hydrogen Peroxide, in Liver (PMID 35126122)
- Oils, Volatile inhibits the reaction [[the compound affects hydrogen peroxide metabolic process] which results in increased abundance of Hydrogen Peroxide], in Liver (PMID 35126122)
- basil oil inhibits the reaction [the compound results in increased lactate dehydrogenase activity], in Liver (PMID 35126122)
- basil oil inhibits the reaction [the compound results in increased lactate dehydrogenase activity], in Serum (PMID 35126122)
- the compound results in increased lactate dehydrogenase activity, in Liver (PMID 35126122)
- the compound results in increased lactate dehydrogenase activity, in Serum (PMID 35126122)
- Oils, Volatile inhibits the reaction [the compound results in increased lactate dehydrogenase activity], in Liver (PMID 35126122)
- Oils, Volatile inhibits the reaction [the compound results in increased lactate dehydrogenase activity], in Serum (PMID 35126122)
- basil oil inhibits the reaction [the compound results in decreased L-aspartate:2-oxoglutarate aminotransferase activity], in Liver (PMID 35126122)
- basil oil inhibits the reaction [the compound results in increased L-aspartate:2-oxoglutarate aminotransferase activity], in Serum (PMID 35126122)
- the compound results in decreased L-aspartate:2-oxoglutarate aminotransferase activity, in Liver (PMID 35126122)
- the compound results in increased L-aspartate:2-oxoglutarate aminotransferase activity, in Serum (PMID 35126122)
- Oils, Volatile inhibits the reaction [the compound results in decreased L-aspartate:2-oxoglutarate aminotransferase activity], in Liver (PMID 35126122)
- Oils, Volatile inhibits the reaction [the compound results in increased L-aspartate:2-oxoglutarate aminotransferase activity], in Serum (PMID 35126122)
- basil oil inhibits the reaction [[the compound affects lipid oxidation] which results in increased abundance of Lipid Peroxides], in Liver (PMID 35126122)
- basil oil inhibits the reaction [[the compound affects lipid oxidation] which results in increased abundance of Thiobarbituric Acid Reactive Substances], in Liver (PMID 35126122)
- the compound affects lipid oxidation, in Liver (PMID 35126122)
- [the compound affects lipid oxidation] which results in increased abundance of Lipid Peroxides, in Liver (PMID 35126122)
- [the compound affects lipid oxidation] which results in increased abundance of Thiobarbituric Acid Reactive Substances, in Liver (PMID 35126122)
- the compound results in increased lipid oxidation, in Liver (PMID 23595963)
- the compound results in increased lipid oxidation, in Testis (PMID 36515635)
- [the compound results in increased lipid oxidation] which results in increased abundance of Malondialdehyde, in Testis (PMID 36515635)
- Oils, Volatile inhibits the reaction [[the compound affects lipid oxidation] which results in increased abundance of Lipid Peroxides], in Liver (PMID 35126122)
- Oils, Volatile inhibits the reaction [[the compound affects lipid oxidation] which results in increased abundance of Thiobarbituric Acid Reactive Substances], in Liver (PMID 35126122)
- Selenium inhibits the reaction [the compound results in increased lipid oxidation], in Liver (PMID 23595963)
- basil oil inhibits the reaction [[the compound affects mitotic cell cycle process] which results in decreased mitotic S phase], in Liver (PMID 35126122)
- the compound affects mitotic cell cycle process, in Liver (PMID 35126122)
- [the compound affects mitotic cell cycle process] which results in decreased mitotic S phase, in Liver (PMID 35126122)
- Oils, Volatile inhibits the reaction [[the compound affects mitotic cell cycle process] which results in decreased mitotic S phase], in Liver (PMID 35126122)
- the compound results in increased negative regulation of superoxide dismutase activity, in Testis (PMID 36515635)
- the compound affects placenta development, in Placenta (PMID 36548566)
- the compound results in increased positive regulation of autophagy, in Testis (PMID 36515635)
- the compound results in increased positive regulation of cytolysis, in Testis (PMID 36515635)
- the compound results in decreased positive regulation of glutathione peroxidase activity, in Liver (PMID 23595963)
- Selenium inhibits the reaction [the compound results in decreased positive regulation of glutathione peroxidase activity], in Liver (PMID 23595963)
- the compound results in decreased positive regulation of superoxide dismutase activity, in Liver (PMID 23595963)
- Selenium inhibits the reaction [the compound results in decreased positive regulation of superoxide dismutase activity], in Liver (PMID 23595963)
- the compound results in increased protein lipidation involved in autophagosome assembly, in Testis (PMID 36515635)
- basil oil inhibits the reaction [the compound results in increased protein oxidation], in Liver (PMID 35126122)
- the compound results in increased protein oxidation, in Liver (PMID 35126122)
- Oils, Volatile inhibits the reaction [the compound results in increased protein oxidation], in Liver (PMID 35126122)
- basil oil inhibits the reaction [the compound results in decreased superoxide dismutase activity], in Liver (PMID 35126122)
- the compound results in decreased superoxide dismutase activity, in Liver (PMID 35126122)
- Oils, Volatile inhibits the reaction [the compound results in decreased superoxide dismutase activity], in Liver (PMID 35126122)
- the compound affects vasculature development, in Placenta (PMID 36548566)
- the compound results in increased xenobiotic catabolic process, in Plasma (PMID 23639246)
- the compound results in increased xenobiotic catabolic process, in Urine (PMID 23639246)

Compound: cyfluthrin (MeSH C052570)
